A drug

Properties
Formula: C14H25N. HCl
Exact mass: 243.1754
Mol weight: 243.81

Efficacy
Antiviral

Name of this drug: Somantadine hydrochloride (USAN)
KEGG drug D05883

Comment
adamantane derivative

Cross-references
CAS: 68693-30-1
PubChem: 47207544
LigandBox: D05883
